Glycolysis in Thermosipho africanus (strain TCF52B)

Class: Carbohydrate degradation

Sub-pathway: pyruvate from D-glyceraldehyde 3-phosphate
Step 2 of 5: Phosphoglycerate kinase, gene pgk (THA_1606), UniProt B7IDG7, EC 2.7.2.3
  (2R)-3-phosphoglycerate + ATP = (2R)-3-phospho-glyceroyl phosphate + ADP [RHEA:14801]
  Location: Cytoplasm
  Evidence for the pathway: by sequence model
Step 3 of 5: Probable 2,3-bisphosphoglycerate-independent phosphoglycerate mutase, gene apgM (THA_1725), UniProt B7IDT4, EC 5.4.2.12
  (2R)-2-phosphoglycerate = (2R)-3-phosphoglycerate [RHEA:15901]
  Function: Catalyzes the interconversion of 2-phosphoglycerate and 3-phosphoglycerate.
  Evidence for the pathway: by sequence model
Step 4 of 5: Enolase, gene eno (THA_405), UniProt B7IFN4, EC 4.2.1.11
  (2R)-2-phosphoglycerate = phosphoenolpyruvate + H2O [RHEA:10164]
  Cofactors: Mg(2+)
  Location: Cytoplasm. Secreted. Cell surface
  Function: Catalyzes the reversible conversion of 2-phosphoglycerate (2-PG) into phosphoenolpyruvate (PEP). It is essential for the degradation of carbohydrates via glycolysis.
  Evidence for the pathway: by sequence model
